gas6 (ZFIN:ZDB-GENE-030131-7773)
Organism: Danio rerio
Type: Gene Ontology causal activity model

Annotated activities:
- gas6 acts causally upstream of or within sprouting angiogenesis [mutant phenotype: PMID 24409287]